An enzyme class
Reactions measured:
- Mandelonitrile <-> Benzaldehyde + Cyanide
- Acetone cyanohydrin <-> Acetone + Cyanide
- Benzaldehyde + Cyanide <-> (S)-Mandelonitrile
- Cyanide + 2-Methylbenzaldehyde <-> (2S)-Hydroxy-(2-methylphenyl)acetonitrile
- Cyanide + 3-Methylbenzaldehyde <-> (2S)-Hydroxy-(3-methylphenyl)acetonitrile
- Cyanide + 4-Bromobenzaldehyde <-> (2S)-Hydroxy-(4-bromophenyl)acetonitrile
- Cyanide + 3-Methoxybenzaldehyde <-> (2S)-Hydroxy-(3-methoxyphenyl)acetonitrile
- Cyanide + 2,4-Dimethylbenzaldehyde <-> (2S)-Hydroxy-(2,4-dimethylphenyl)acetonitrile
- Cyanide + 3,4-Dichlorobenzaldehyde <-> (2S)-Hydroxy-(3,4-dichlorophenyl)acetonitrile
- Cyanide + 3,5-Dichlorobenzaldehyde <-> (2S)-Hydroxy-(3,5-dichlorophenyl)acetonitrile
- Cyanide + 2,6-Dichlorobenzaldehyde <-> (2S)-Hydroxy-(2,6-dichlorophenyl)acetonitrile
- Cyanide + 3,5-Dimethoxybenzaldehyde <-> (2S)-Hydroxy-(3,5-dimethoxyphenyl)acetonitrile
- Cyanide + Piperonal <-> 2-(Benzo[d][1,3]dioxol-6-yl)-2(S)-hydroxyacetonitrile
- Cyanide + Terephthalaldehyde <-> (2S)-Hydroxy-(4-formylphenyl)acetonitrile
- Cyanide + Isophthaldehyde <-> (2S)-Hydroxy-(3-formylphenyl)acetonitrile
- Cyanide + 4-Biphenylcarboxaldehyde <-> (2S)-Hydroxy-(4-biphenyl)acetonitrile
- Cyanide + Undecanal <-> (S)-2-Hydroxydodecanenitrile
- Cyanide + trans-2-Hexenal <-> (E,2S)-2-Hydroxyhept-3-enenitrile
- Cyanide + Heptanal <-> (S)-2-Hydroxyoctanenitrile
- Cyanide + 5-Methyl-2-hexanone <-> (2S)-2-Hydroxy-2,5-dimethylhexanenitrile
- 4-Hydroxymandelonitrile <-> 4-Hydroxybenzaldehyde + Cyanide

EC 4.1.2.47, (S)-hydroxynitrile lyase (SABIO-RK enzyme)
Other names: oxynitrilase; HbHNL; (S)-cyanohydrin lyase (cyanide forming); (S)-cyanohydrin producing hydroxynitrile lyase; (S)-oxynitrilase; (S)-HbHNL; (S)-MeHNL; hydroxynitrile lyase; MeHNL; (S)-selective hydroxynitrile lyase; (S)-cyanohydrin carbonyl-lyase (cyanide forming)
Class: Lyases > Carbon-carbon lyases > Aldehyde-lyases